Organism: Homo sapiens
Source: HPMR, functional category of intercellular communication
Parent category: receptor

Members (2):
- KREMEN1, KREMEN2

Category: miscellaneous